Ortholog: staphylococcal enterotoxin
KEGG ortholog K11040
Symbol: se

## Pathways
* Staphylococcus aureus infection (map05150)

## Functional classification
* KEGG Orthology (KO) > Brite Hierarchies > Protein families: signaling and cellular processes > Bacterial toxins
* Bacterial toxins > Type I toxins: Toxins that act from the cell surface > Superantigens

## References
* Alouf JE and Muller-Alouf H. Staphylococcal and streptococcal superantigens: molecular, biological and clinical aspects. Int J Med Microbiol 292:429-40 (2003) doi:10.1078/1438-4221-00232
* Fraser JD and Proft T. The bacterial superantigen and superantigen-like proteins. Immunol Rev 225:226-43 (2008) doi:10.1111/j.1600-065X.2008.00681.x
* Torres BA et al. Superantigens: the good, the bad, and the ugly. Exp Biol Med (Maywood) 226:164-76 (2001) doi:10.1177/153537020122600303
* Holtfreter S and Broker BM. Staphylococcal superantigens: do they play a role in sepsis? Arch Immunol Ther Exp (Warsz) 53:13-27 (2005)
